Pathway: CTP biosynthesis via de novo pathway
Organism: Pelodictyon phaeoclathratiforme (strain DSM 5477 / BU-1)

Class: Pyrimidine metabolism

Sub-pathway: CTP from UDP
Step 2 of 2: CTP synthase, gene pyrG (Ppha_0097), UniProt B4SAT4, EC 6.3.4.2
  UTP + L-glutamine + ATP + H2O = CTP + L-glutamate + ADP + phosphate + 2 H(+) [RHEA:26426]
  L-glutamine + H2O = L-glutamate + NH4(+) [RHEA:15889]
  UTP + NH4(+) + ATP = CTP + ADP + phosphate + 2 H(+) [RHEA:16597]
  Regulation: Allosterically activated by GTP, when glutamine is the substrate; GTP has no effect on the reaction when ammonia is the substrate. The allosteric effector GTP functions by stabilizing the protein conformation that binds the tetrahedral intermediate(s) formed during glutamine hydrolysis. Inhibited by the product CTP, via allosteric rather than competitive inhibition.
  Evidence for the pathway: by sequence model
